TSC1 (tuberous sclerosis 1)
Signalling relations curated in SPIKE. Organism: Homo sapiens.

- Member of: TSC1-TSC2 (complex)
- Upstream: MAPKAPK2 inhibits (-) TSC1 by phosphorylation [Wu 2007, PMID 18075516]
- Upstream: IKBKB inhibits (-) TSC1 by phosphorylation [Lee 2007, PMID 17693255] [Wu 2007, PMID 18075516]
- Upstream: ATM regulates (effect not stated) TSC1 by phosphorylation [Matsuoka 2007, PMID 17525332]
- Downstream: TSC1 activates (+) TSC2 by physical interaction [van Slegtenhorst 1998, PMID 9580671]
- Interacts with: VIM (IP) [PMID 16713569]; YWHAB [PMID 15324660]; YWHAZ (IP) [PMID 16713569]; YWHAG (Y2H) [PMID 15324660, 17145710]; YWHAQ (IP) [PMID 16713569]; SDCCAG8 (Y2H) [PMID 17355907]; RASSF7 (Y2H) [PMID 17355907]; BEX3 (Y2H) [PMID 17355907]; FTH1 (Y2H) [PMID 17355907]; SFPQ (Y2H) [PMID 17355907]; RASA1 (Y2H) [PMID 17355907]; EIF3F (Y2H) [PMID 17355907]; ACTA2 (Y2H) [PMID 17355907]; TSC1 (Y2H) [PMID 17355907]; TSC1 (Y2H) [PMID 17355907]; TSC2 (IP) [PMID 9580671]; CDK5R1 (Y2H) [PMID 17355907]; NEFL (IP) [PMID 16713569]; RAB11FIP5 (Y2H) [PMID 17355907]; IKBKB (IP) [PMID 17693255]; BECN1 (IP) [PMID 20562859]; CD63 (Y2H) [PMID 17355907]